Pathway: thiamine diphosphate biosynthesis
Organism: Acinetobacter baumannii (strain AYE)

Class: Cofactor biosynthesis

Member: Phosphomethylpyrimidine synthase, gene thiC (ABAYE3518), UniProt B0VDF1, EC 4.1.99.17
  5-amino-1-(5-phospho-beta-D-ribosyl)imidazole + S-adenosyl-L-methionine = 4-amino-2-methyl-5-(phosphooxymethyl)pyrimidine + CO + 5'-deoxyadenosine + formate + L-methionine + 3 H(+) [RHEA:24840]
  Cofactors: [4Fe-4S] cluster
  Function: Catalyzes the synthesis of the hydroxymethylpyrimidine phosphate (HMP-P) moiety of thiamine from aminoimidazole ribotide (AIR) in a radical S-adenosyl-L-methionine (SAM)-dependent reaction.
  Evidence for the pathway: by sequence model
Member: Thiazole synthase, gene thiG (ABAYE1214), UniProt B0V876, EC 2.8.1.10
  [ThiS sulfur-carrier protein]-C-terminal-Gly-aminoethanethioate + 2-iminoacetate + 1-deoxy-D-xylulose 5-phosphate = [ThiS sulfur-carrier protein]-C-terminal Gly-Gly + 2-[(2R,5Z)-2-carboxy-4-methylthiazol-5(2H)-ylidene]ethyl phosphate + 2 H2O + H(+) [RHEA:26297]
  Location: Cytoplasm
  Evidence for the pathway: by sequence model

Sub-pathway: 4-methyl-5-(2-phosphoethyl)-thiazole from 5-(2-hydroxyethyl)-4-methylthiazole
Step 1 of 1: Hydroxyethylthiazole kinase, gene thiM (ABAYE1466), UniProt B0V782, EC 2.7.1.50
  5-(2-hydroxyethyl)-4-methylthiazole + ATP = 4-methyl-5-(2-phosphooxyethyl)-thiazole + ADP + H(+) [RHEA:24212]
  Cofactors: Mg(2+)
  Evidence for the pathway: by sequence model
